The diagram depicts the S100B signaling pathway in SCA1
The Design and Delivery of a Thermally Responsive Peptide to Inhibit S100B Mediated Neurodegeneration. Scoty M Hearst, et al. Neuroscience. ;197:369-380. PMC3210406, F8

The diagram depicts the S100B signaling pathway in SCA1. S100B activates the RAGE receptor producing ROS. Under normal conditions SOD inhibits high levels of ROS. However, due to expression of the mutant ataxin-1 protein, SOD function is reduced allowing ROS to accumulate, causing neurodegeneration in SCA1. This S100B induced oxidative damage pathway can be inhibited by TRTK12, Synb1-ELP-TRTK or like peptides.

Text mining of the figure suggests these Homo sapiens genes: AGER, SOD1, SOD2, S100B, SOD3
